Pathway: 1,6-anhydro-N-acetylmuramate degradation
Organism: Escherichia coli O8 (strain IAI1)

Class: Amino-sugar metabolism

Member: Anhydro-N-acetylmuramic acid kinase, gene anmK (ECIAI1_1692), UniProt B7M0J7, EC 2.7.1.170
  1,6-anhydro-N-acetyl-beta-muramate + ATP + H2O = N-acetyl-D-muramate 6-phosphate + ADP + H(+) [RHEA:24952]
  Evidence for the pathway: by sequence model
Member: N-acetylmuramic acid 6-phosphate etherase, gene murQ (ECIAI1_2485), UniProt B7M6T7, EC 4.2.1.126
  N-acetyl-D-muramate 6-phosphate + H2O = N-acetyl-D-glucosamine 6-phosphate + (R)-lactate [RHEA:26410]
  Function: Specifically catalyzes the cleavage of the D-lactyl ether substituent of MurNAc 6-phosphate, producing GlcNAc 6-phosphate and D-lactate. Together with AnmK, is also required for the utilization of anhydro-N-acetylmuramic acid (anhMurNAc) either imported from the medium or derived from its own cell wall murein, and thus plays a role in cell wall recycling.
  Evidence for the pathway: by sequence model
